NOLC1 (Homo sapiens): relations recorded in Comparative Toxicogenomics Database
This database curates links between chemicals and genes. Its gene-to-gene pairs are inferred by rule, often only because both genes are linked to the same chemical, so the cited papers may not show a direct effect.

NOLC1 has its expression controlled by EGF [PMID 24758408]; FGF2 [PMID 37664457]; PIK3CA [PMID 20453058].
NOLC1 has its state changed by ABCB1 [PMID 15861398, 17129415]; ABCG2 [PMID 17129415, 19232821]; AKR1B1 [PMID 17129415, 37257577]; SLC22A4 [PMID 17129415, 37453608]; SLC22A5 [PMID 17129415, 37453608]; SLC29A4 [PMID 17129415, 37453608]; SLC9A1 [PMID 17129415].
NOLC1 is affected by (-)-epigallocatechin 3-gallate [PMID 22079256]; 1-chloro-2,4-dinitrobenzene; 17beta-estradiol [PMID 23019147, 24758408, 31614463, 32622090]; 2,3-dimethoxynaphthalene-1,4-dione [PMID 19031421]; 4,4'-sulfonyldiphenol [PMID 34186270]; 4-phenylbutyric acid [PMID 14583596]; ATP [PMID 17129415]; Arsenic Trioxide [PMID 20458559]; FR900359 [PMID 37730182]; Resveratrol [PMID 23557933]; S-(1,2-dichlorovinyl)-L-cysteine [PMID 35811015]; Selenium [PMID 19244175]; T-2 toxin [PMID 34581912]; Vitamin E [PMID 19244175]; acrolein [PMID 32699268, 32845096]; afimoxifene [PMID 21233418]; aflatoxin B1 [PMID 22100608]; all-trans-retinoic acid [PMID 16054129, 23724009, 33167477]; alpha phellandrene [PMID 25075043]; alpha-pinene [PMID 32699268]; atrazine [PMID 22378314, 25929836]; benzo[a]pyrene [PMID 26238291, 27901495, 33278487]; bisphenol A [PMID 34186270, 37567409]; bisphenol F [PMID 34186270]; caffeine [PMID 35688186].
NOLC1 is affected by copper(II) sulfate [PMID 19549813]; coumarin [PMID 35688186]; coumestrol [PMID 19167446]; cyclosporin A [PMID 20106945, 27989131]; deguelin [PMID 33512557]; deoxynivalenol [PMID 24247028, 35307453]; dicrotophos [PMID 28302478]; dimethylarsinous acid [PMID 23487506]; doxorubicin [PMID 29803840]; estrogen [PMID 21233418]; ethyl methanesulfonate [PMID 23649840]; hexadecanoic acid [PMID 28073184]; hydrogen peroxide [PMID 20044591]; ivermectin [PMID 32959892]; lipopolysaccharide [PMID 35811015]; menadione [PMID 20044591]; methyl methanesulfonate [PMID 23649840]; methylmercury chloride [PMID 28001369]; nickel atom [PMID 24768652, 25583101]; ozone [PMID 32699268, 32845096]; phorbol 13-acetate 12-myristate [PMID 19031421]; piroxicam [PMID 21858171]; potassium chromate [PMID 22079256]; ribonucleotide; rotenone [PMID 33512557].
NOLC1 is affected by silicon dioxide [PMID 25895662]; sodium arsenite [PMID 20886546, 21457566, 29361514]; sunitinib [PMID 31533062]; temozolomide [PMID 31758290]; thapsigargin [PMID 24247028]; valproic acid [PMID 23179753, 29154799]; volatile organic compound [PMID 32699268].